EC 1.3.1.22: 3-oxo-5alpha-steroid 4-dehydrogenase (NADP+) (BRENDA) (part 7 of 8)
Reaction: a 3-oxo-5alpha-steroid + NADP+ = a 3-oxo-DELTA4-steroid + NADPH + H+

Variants:
- Arabidopsis wild type and enzyme mutant strains carrying the enzyme gene controlled by cauliflower mosaic virus 35S promotor differed from wild type plants by accelerated stem growth, flower and seed development and a reducution in size and number of rosette leaves; Ustilago maydis [Basse 2002]
- A207D (the mutation is associated with 5alpha-reductase type 2 deficiency); Homo sapiens [Baldinotti 2008]
- A248V (somatic variant, reduction of the apparent Ki for both finasteride and dutasteride); Homo sapiens [Makridakis 2005]
- A49T (constitutional and somatic variant, time-independent inhibition, more than 100fold lower apparent Ki for dutasteride than for finasteride); Homo sapiens [Makridakis 2005]
- A49T (the mutation is associated with 5alpha-reductase type 2 deficiency); Homo sapiens [Baldinotti 2008]
- A51T (constitutional variant, reduction of the apparent Ki for both finasteride and dutasteride); Homo sapiens [Makridakis 2005]
- C133G (the mutation is associated with 5alpha-reductase type 2 deficiency); Homo sapiens [Baldinotti 2008]
- C5R (constitutional variant, reduction of the apparent Ki for both finasteride and dutasteride); Homo sapiens [Makridakis 2005]
- F118L (somatic variant, no significant change of the apparent Ki for both finasteride and dutasteride); Homo sapiens [Makridakis 2005]
- F194L (constitutional variant, time-independent inhibition, displays lower apparent Ki for finasteride than dutasteride); Homo sapiens [Makridakis 2005]
- F234L (constitutional variant, reduction of the apparent Ki for finasteride but not for dutasteride); Homo sapiens [Makridakis 2005]
- G183D (somatic variant, reduction of the apparent Ki for both finasteride and dutasteride); Homo sapiens [Makridakis 2005]
- G183S (mutant of 5alpha-reductase isozyme type-2); Homo sapiens [Wigley 1994]
- G191E (somatic variant, reduction of the apparent Ki for both finasteride and dutasteride); Homo sapiens [Makridakis 2005]
- G196S (mutant of 5alpha-reductase isozyme type-2); Homo sapiens [Wigley 1994]
- G196S (the mutation is associated with 5alpha-reductase type 2 deficiency); Homo sapiens [Baldinotti 2008]
- G34R (mutant of 5alpha-reductase isozyme type-2); Homo sapiens [Wigley 1994]
- G34W (the mutation is associated with 5alpha-reductase type 2 deficiency); Homo sapiens [Baldinotti 2008]
- H231R (mutant of 5alpha-reductase isozyme type-2); Homo sapiens [Wigley 1994]
- H264Q (mutant of 5alpha-reductase isozyme type-2); Homo sapiens [Wigley 1994]
- K204E (det2-1 mutant, substitution of lysine for Glu-204 totally inactivates the steroid 5alpha-reductase activity, residual activity for campestenone and progesterone); Arabidopsis thaliana [Rosati 2005]
- L221P (somatic variant, reduction of the apparent Ki for both finasteride and dutasteride); Homo sapiens [Makridakis 2005]
- L226P (somatic variant, reduction of the apparent Ki for finasteride but not for dutasteride); Homo sapiens [Makridakis 2005]
- L55Q (the naturally occuring homozygote point mutation causes SRD5A2 deficiency and leads to leading to an impaired conversion of testosterone to 5alpha-dihydrotestosterone, and thus to predominantly female phenotype at 3 days of age with ambiguous external genitalia: testes palpable in the extended labia resembling a scrotum bipartitum, micropenis with hypospadias and lack of an introitus vaginae but a perineal dimple in accordance with steroid 5alpha-reductase deficiency type III); Homo sapiens [Walter 2010]
- N193S (mutant of 5alpha-reductase isozyme type-2); Homo sapiens [Wigley 1994]
- P181L (mutant of 5alpha-reductase isozyme type-2); Homo sapiens [Wigley 1994]
- P30L (constitutional variant, more than 100fold lower apparent Ki for dutasteride than for finasteride); Homo sapiens [Makridakis 2005]
- P48R (constitutional variant, displays lower apparent Ki for finasteride than dutasteride in the 10 min reaction); Homo sapiens [Makridakis 2005]
- R145W (mutant of 5alpha-reductase isozyme type-2); Homo sapiens [Wigley 1994]
- R171S (mutant of 5alpha-reductase isozyme type-2); Homo sapiens [Wigley 1994]
- R227Q (constitutional variant, reduction of the apparent Ki for both finasteride and dutasteride); Homo sapiens [Makridakis 2005]
- R246W (mutant of 5alpha-reductase isozyme type-2); Homo sapiens [Wigley 1994]
- T187M (constitutional variant, reduction of the apparent Ki for both finasteride and dutasteride); Homo sapiens [Makridakis 2005]
- V189A (somatic variant, reduction of the apparent Ki for both finasteride and dutasteride); Homo sapiens [Makridakis 2005]
- V3I (somatic variant, reduction of the apparent Ki for both finasteride and dutasteride); Homo sapiens [Makridakis 2005]
- V63M (somatic variant, reduction of the apparent Ki for both finasteride and dutasteride); Homo sapiens [Makridakis 2005]
- V89L (a significant sex-dependent effect of genotype for the V89L variant in male but not female subjects on symptoms of post-traumatic stress disorder); Homo sapiens [Gillespie 2013]
- V89L (constitutional variant, reduction of the apparent Ki for both finasteride and dutasteride); Homo sapiens [Makridakis 2005]
- V89L (the mutant of low 5-alpha-reductase type 2 activity is associated with an increased risk of aggressive prostate cancer); Homo sapiens [Cussenot 2007]
- W53X (the mutation is associated with 5alpha-reductase type 2 deficiency); Homo sapiens [Baldinotti 2008]
- Y235F (the mutation is associated with 5alpha-reductase type 2 deficiency); Homo sapiens [Baldinotti 2008]

Subunits:
- contains membrane-spanning domains; Ustilago maydis [Basse 2002]
- x * 22000, SDS-PAGE, x * 29000, calculated from sequence; Homo sapiens [Peng 2020]
- x * 22000, SDS-PAGE, x * 29000, calculated fromn sequence; Homo sapiens [Peng 2020]
- monomer (1 * 29000, calculated from sequence); Proteobacteria bacterium [Han 2021]

Molecular weight:
- 24000 Da (5alphaR2, immunoblotting); Homo sapiens [Thomas 2005]
- 25000-35000 Da (gel filtration); Rattus norvegicus [Moore 1974]
- 26000 Da (10% SDS-PAGE); Rattus norvegicus [Bhattacharyya 1995]
- 26000 Da (5alphaR1, SDS-PAGE); Homo sapiens [Liu 2008]
- 27000 Da (SDS-PAGE); Rattus norvegicus [Sanchez 2008b]
- 27500 Da (analytical ultracentrifugation); Proteobacteria bacterium [Han 2021]
- 42000 Da (5alpha-reductase isoenzyme 2, SDS-PAGE, after treatment with O-glycosidase and neuraminidase a protein of an apparent molecular weight of 30 kDa appears); Homo sapiens [Quemener 1994]

pH optimum:
- 5; Homo sapiens [Wigley 1994]
- 5 (assay at); Homo sapiens [Oliveira 2008]
- 5 (assay at, type 2 isoenzyme); Homo sapiens [Shirakawa 2004]
- 5 (isozyme 2, high substrate concentration); Rattus norvegicus [Span 1995]
- 5 (recombinant human 5alpha-reductase isozyme 2); Homo sapiens [Levy 1995]
- 5 (recombinant monkey 5alpha-reductase isozyme 2); Macaca fascicularis [Levy 1995]
- 5.2-5.6 (mutant G34R); Homo sapiens [Wigley 1994]
- 5.5 (assay at, isoform 2); Homo sapiens [Raynaud 2002]
- 5.5 (human: 2 forms, 1. pH-optimum 5.5 (only in fibroblasts derived from genital skin), 2. pH-optimum 7-9 (in both genital and nongenital skin regions and in fibroblast from all skin regions)); Homo sapiens [Moore 1976]
- 5.5 (isozyme 2, low substrate concentration, efficiency optimum Vmax/Km); Rattus norvegicus [Span 1995]
- 5.5-7.5; Rattus norvegicus [McGuire 1960]
- 5.7 (in testis microsomes of 5 month-old animals); Sus scrofa [Cooke 1997]
- 5.8-7.5; Rattus norvegicus [Scheer 1983]
- 6-6.5 (mutant P181L); Homo sapiens [Wigley 1994]
- 6-7.2; Rattus norvegicus [Cheng 1975b]
- 6.2 (female); Homo sapiens [Graef 1981]
- 6.3 (in testis microsomes of 6 month-old animals); Sus scrofa [Cooke 1997]
- 6.5 (assay at); Homo sapiens, Rattus norvegicus, Mesocricetus auratus [Lee 2004, Cabeza 2004]
- 6.6; Rattus norvegicus [Moore 1975]
- 6.9; Sus scrofa, Rattus norvegicus [Watkins 1986a, Watkins 1985, Moore 1974]
- 7; Digitalis lanata, Rattus norvegicus [Wendroth 1990, Koninckx 1979]
- 7 (male); Mesocricetus auratus [Graef 1981]
- 7-8; Rhinella arenarum [Tesone 2012]
- 7-9 (human: 2 forms, 1. pH-optimum 5.5 (only in fibroblasts derived from genital skin), 2. pH-optimum 7-9 (in both genital and nongenital skin regions and in fibroblast from all skin regions)); Homo sapiens [Moore 1976]
- 7.2 (male); Rattus norvegicus, Chinchilla chinchilla [Graef 1981]
- 7.3-7.6; Rattus norvegicus [Shefer 1965]
- 7.4; Xenopus laevis [Jurman 1982]
- 7.4 (assay at); Homo sapiens [Wang 2010]
- 7.4 (assay at, isoform 1); Homo sapiens [Raynaud 2002]
- 7.5 (assay at, type 1 isoenzyme); Homo sapiens [Shirakawa 2004]
- 7.5 (recombinant human 5alpha-reductase isozyme 1); Homo sapiens [Levy 1995]
- 8 (recombinant monkey 5alpha-reductase isozyme 1); Macaca fascicularis [Levy 1995]

pH range:
- 4.5-7.5 (recombinant monkey 5alpha-reductase isozyme 2); Macaca fascicularis [Levy 1995]
- 4.5-9 (pH .5: about 30% of activity maximum, pH 9.0: about 20% of activity maximum); Rattus norvegicus [Koninckx 1979]
- 4.5-9 (recombinant human 5alpha-reductase isozyme 1); Homo sapiens [Levy 1995]
- 4.5-9.5 (recombinant human 5alpha-reductase isozyme 2); Homo sapiens [Levy 1995]
- 5-8 (pH 5.0: about 20% of activity maximum, pH 8.0: about 20% of activity maximum); Rattus norvegicus [Cheng 1975b]
- 5-8.5 (at pH 5 and 8.5: about 50% of activity maximum); Rattus norvegicus [Scheer 1983]
- 5.5-9 (recombinant monkey 5alpha-reductase isozyme 1); Macaca fascicularis [Levy 1995]
- 6.3-7.5; Digitalis lanata [Wendroth 1990]
- 6.5-8.6 (half maximal activity at pH 6.5 and 8.6); Xenopus laevis [Jurman 1982]

Temperature optimum:
- 27 °C; Xenopus laevis [Jurman 1982]
- 32 °C; Rattus norvegicus, Sus scrofa [Cheng 1975b, Watkins 1986a]
- 37 °C; Homo sapiens [Wang 2010]
- 37 °C (assay at); Homo sapiens, Rattus norvegicus, Mesocricetus auratus [Lee 2004, Cabeza 2004, Woelfling 2004, Oliveira 2008]
- 40 °C; Digitalis lanata [Wendroth 1990]

Temperature range:
- 15-42 °C (15°C: about 50% of activity maximum, 42°C: about 30% of activity maximum); Rattus norvegicus [Cheng 1975b]
- 21-37 °C (21°C: about 50% of activity maximum, 37°C: about 70% of activity maximum); Xenopus laevis [Jurman 1982]

pH stability:
- 5.7-8.4 (in the cold); Rattus norvegicus [Moore 1974]
- 6.6-7.8 (4 days, in the cold, presence of KCl and NADH); Rattus norvegicus [Moore 1974]

Thermal stability:
- 25 °C (1 h stable); Rattus norvegicus [Moore 1975]
- 37 °C (rapid loss of activity); Rattus norvegicus [Enderle-Schmitt 1989]
- 4 °C (2 days, 50% loss of activity); Rattus norvegicus [Enderle-Schmitt 1989]

Stability:
- 0.5% n-octyl beta-D-glucopyranoside stabilizes; Homo sapiens [Quemener 1994]
- dialysis at 4°C, 22 h, n-octylglycoside-KCl extracted enzyme without loss of activity; Rattus norvegicus [Bertics 1985]
- glycerol stabilizes; Rattus norvegicus [Moore 1974]
- NADPH stabilizes; Rattus norvegicus [Moore 1974]

Storage:
- -20°C, 1 week, solubilized enzyme; Rattus norvegicus [Scheer 1983]
- -20°C, 6 months; Rattus norvegicus [Moore 1975]
- -70°C or storage in liquid nitrogen is necessary to preserve activity for more than a few days; Sus scrofa [Watkins 1985]
- 4°C, 2 days, 50% loss of activity; Rattus norvegicus [Moore 1975]

Crystal structure:
- molecular docking of inhibitors. The furanonaphthoquinones reside closely adjacent to NADPH and likely interact with Tyr95 of the enzyme as well as NADPH; Homo sapiens [Karnsomwan 2017]
- structure of SRD5A in complex with NADPH at 2.0 A resolution. SRD5A exists as a monomer comprised of seven transmembrane segments (TMs). The TM1-4 enclose a hydrophobic substrate binding cavity, whereas TM5-7 coordinate cofactor NADPH through extensive hydrogen bonds network; Proteobacteria bacterium [Han 2021]
- structure of SRD5A2 with finasteride at 2.8 A, reveals a 7-TM structural topology and an intermediate adduct of finasteride and NADPH as NADP-dihydrofinasteride in a largely enclosed binding cavity inside the transmembrane domain. The molecular mechanisms of the reaction and of finasteride inhibition involve residues E57 and Y91. The cytosolic region that regulates NADPH/NADP+ exchange displays high conformational dynamics; Homo sapiens [Xiao 2020]

Cloning:
- 5alpha-reductase-1 transcript quantitative expression analysis by real-time quantitative reverse transcriptase PCR in brain tissues; Mus musculus [Tanchuck 2009]
- expressed in COS1 cells; Rattus norvegicus [Guo 2017]
- expression in Cos-1 cells; Rattus norvegicus [Wu 2017]
- expression in HEK-293 cell; Homo sapiens [Gent 2019]
- expression in Sf9 cell; Homo sapiens [Xiao 2020]
- expression of polyhistidine-tagged, codon-optimized cDNA in Escherichia coli; Homo sapiens [Peng 2020]
- gene SRD5A2, DNA and amino acid sequence determination, expression of His-tagged enzyme in Escherichia coli strain DH5alpha and in CHO cells; Homo sapiens [Wang 2010]
- into pCMV7 and transfered to COS-1 cells; Homo sapiens [Thomas 2005]
- into vector pTarget and expressed in COS-7 cells; Arabidopsis thaliana, Solanum lycopersicum [Rosati 2005]
- monkey SR type 1 cDNA expression in CHO-cells; Macaca fascicularis [Levy 1995]
- recombinant expression of isozymes 5alphaR-1 and 5alphaR-2 in e.g. human DU145 cells, in COS-1 cells, and in CHO 1827 and CHO 1829 cells, isozymes are chromosomal differently localized; Homo sapiens [Occhiato 2004]
- transfection of HEK-293 cell; Homo sapiens [Aggarwal 2012]

Purification:
- 5alpha-reductase 2 purified using a four-step chromatographic procedure; Homo sapiens [Quemener 1994]
- partial; Rattus norvegicus [Moore 1974]
- recombinant His-tagged SRD5A2 from CHO cells by nickel affinity chromatography and anion exchange chromatography; Homo sapiens [Wang 2010]
- recombinant protein, use of detergents Triton X-100 and Nonidet P-40 for solubilization; Homo sapiens [Peng 2020]
- three-step purification of a photolabeled tryptic peptide corresponding to the NADP(H) binding domain of 5alpha-reductase; Rattus norvegicus [Bhattacharyya 1995]

Renaturation:
- functional reconstitution of recombinant enzyme, incorporation of the purified isoenzymes into Triton X-100-saturated dioleoylphosphatidylcholine liposomes and removal of excess detergent with polystyrene beads; Homo sapiens [Peng 2020]

Application:
- two isoenzymes of 5alphaR is probably characteristic of the whole plant kingdom; Arabidopsis thaliana [Rosati 2005]
- analysis (assay for evaluating 5alpha-reductase activity in large-scale clinical studies using the S9 fraction obtained by centrifugation of the homogenate supernatant at 9000 g for 30 min and gas chromatography-mass spectrometry); Rattus norvegicus [Lee 2012]
- analysis (radiosubstrate in vitro incubation method for the determination of 5alpha-reductase type 1 activity using rat liver microsomes as an enzyme source); Rattus norvegicus [Szécsi 2010]
- medicine (30 min incubation with dutasteride results in the lowest apparent Ki values overall and the lowest variation, significant for designing protocols for treatment and/or chemoprevention of prostatic diseases); Homo sapiens [Makridakis 2005]
- medicine (5alpha reductase inhibitors decrease prostate volume and induce atrophy and apoptosis in benign prostatic epithelium); Homo sapiens [Tindall 2008]
- medicine (5alphaR1 is increased and 5alphaR2 is decreased during development of prostate cancer, increased expression of both isozymes in recurrent and metastatic cancer, both isozymes may be important in the development and progression of prostate cancer); Homo sapiens [Thomas 2005]
- medicine (analysis of single-type nucleotide polymorphisms in isoforms SRD5A1 and SRD5A2. Haplotypes within both genes are associated with homocystic ovary syndrome risk. V89L variant of isoform SRD5A2 is associated with protection against homocystic ovary syndrome. Haplotypes in SRD5A1 are also associated with the degree of hirsutism in affected women); Homo sapiens [Goodarzi 2006]
- medicine (assay for evaluating 5alpha-reductase activity in large-scale clinical studies using the S9 fraction obtained by centrifugation of the homogenate supernatant at 9000 g for 30 min and gas chromatography-mass spectrometry); Rattus norvegicus [Lee 2012]
- medicine (functional variation within isoform SRD5A2 influences, in a sex-specific way, the severity of post-traumatic stress symptoms and risk for diagnosis of post-traumatic stress disorder. There is a significant sex-dependent effect of genotype for the V89L variant in male but not female subjects on symptoms); Homo sapiens [Gillespie 2013]
- medicine (higher expression of 5alpha-R2, which is considered a masculinizing enzyme, in the female versus male central nervous system, sexual dimorphism in the regulation of 5alpha isozymes by dihydrotestosterone); Rattus norvegicus [Sanchez 2005]
- medicine (morphine significantly reduces the testosterone concentration after acute and chronic exposure in the spinal cord. In contrast, the 5alpha-reductase 1 expression and of course dihydrotestosterone levels increase the following chronic morphine administration); Rattus norvegicus [Sharif 2013]
- medicine (testosterone concentrations during postnatal sexual differentiation of the rat Ccentral nervous system, among other sex-dependent factors, influence brain levels of 5alpha-reductase isozymes in adulthood and the pattern of their regulation by androgen hormones); Rattus norvegicus [Sanchez 2012]
- medicine (transcription and expression levels of both 5alpha-reductase isozymes were significantly higher in environmentally stressed rats than in unstressed rats. Increased 5alpha-reductase isozyme levels may play a role in the development or maintenance of prostate disease); Rattus norvegicus [Sanchez 2013]
- pharmacology (enzyme is a target for drug developement); Homo sapiens [Occhiato 2004]

Names used:
- microsomal cholest-4-en-3-one 5alpha-reductase is not identical with microsomal DELTA4-3-ketosteroid 5alpha-reductase; Rattus norvegicus [Shefer 1965]
- 5 alpha-R2; Homo sapiens [Oliveira 2008]
- 5 alpha-reductase type 2; Homo sapiens [Oliveira 2008]
- 5-alpha reductase I (isozyme); Homo sapiens [Assinder 2008]
- 5-alpha reductase II (isozyme); Homo sapiens [Assinder 2008]
- 5-alpha-reductase type 1 (isozyme); Homo sapiens [Appell 2007]
- 5-alpha-reductase type 2; Homo sapiens [Cussenot 2007]
- 5-alpha-reductase type 2 (isozyme); Homo sapiens [Appell 2007]
- 5a-reductase type 1; Homo sapiens [Thomas 2005]
- 5a-reductase type 2; Homo sapiens [Thomas 2005]
- 5A2; Homo sapiens [Cussenot 2007]
- 5alpha-R1; Rattus norvegicus, Homo sapiens [Sanchez 2005, Carneiro 2008]
- 5alpha-R1 (isozyme); Rattus norvegicus [Sanchez 2008a, Sanchez 2008b]
- 5alpha-R2; Rattus norvegicus, Homo sapiens [Sanchez 2005, Carneiro 2008]
- 5alpha-R2 (isozyme); Rattus norvegicus [Sanchez 2008a, Sanchez 2008b]
- 5alpha-reductase 1; Homo sapiens [Hosoda 2007]
- 5alpha-reductase II; Homo sapiens [Onen 2007]
- 5alpha-reductase type 1; Homo sapiens [Carneiro 2008]
- 5alpha-reductase type 1 (the isoenzyme predominates in the reproductive tissues, genital skin, and epididymis); Homo sapiens [Amory 2007]
- 5alpha-reductase type 2; Homo sapiens [Carneiro 2008, Walter 2010]
- 5alpha-reductase type 2 (the isoenzyme is predominantly found in the skin, liver, and testes); Homo sapiens [Amory 2007]
- 5alpha-reductase type II; Rattus norvegicus [Borst 2007]
- 5alpha-SR2; Homo sapiens [Gillespie 2013]
- 5alphaR; Homo sapiens, Arabidopsis thaliana, Solanum lycopersicum [Occhiato 2004, Rosati 2005]
- 5alphaR type 2; Homo sapiens [Baldinotti 2008]
- 5alphaR1; Homo sapiens, Rattus norvegicus [Thomas 2005, Liu 2008, Tindall 2008]
- 5alphaR2; Homo sapiens, Rattus norvegicus [Thomas 2005, Liu 2008, Tindall 2008]
- AtDET2; Arabidopsis thaliana [Rosati 2005]
- brainneurosteroidogenic 5x02-reductase 1; Rattus norvegicus [Guo 2017]
- DCC71_03205; Proteobacteria bacterium [Han 2021]
- LeDET2; Solanum lycopersicum [Rosati 2005]
- neurosteroidogenic 5alpha-reductase 1; Rattus norvegicus [Wu 2017]
- S5alphaR; Homo sapiens [Srivilai 2017a, Srivilai 2017b]
- SRD5A1; Homo sapiens, Rattus norvegicus [Goodarzi 2006, Signorelli 2008, Wu 2017, Guo 2017, Gent 2019]
- SRD5A2; Homo sapiens [Goodarzi 2006, Onen 2007, Baldinotti 2008, Signorelli 2008, Walter 2010, Wang 2010, Gillespie 2013, Gent 2019, Xiao 2020]
- SRDA1; Homo sapiens [Li 2011]
- SRDA2; Homo sapiens [Li 2011]
- SRDA3; Homo sapiens [Li 2011]
- steroid 5-alpha reductase; Homo sapiens [Oliveira 2008, Srivilai 2017a, Srivilai 2017b]
- steroid 5-alpha-reductase; Homo sapiens [Signorelli 2008]
- steroid 5alpha reductase type 2; Homo sapiens [Baldinotti 2008]

References:
[Wendroth 1990] Wendroth, S.; Seitz, H.U. Characterization and localization of progesterone 5alpha-reductase from cell cultures of foxglove (Digitalis lanata EHRH) (1990), Biochem. J., 266, 41-46.
[Bertics 1985] Bertics, P.J.; Karavolas, H.J. Pituitary progesterone 5alpha-reductase: solubilization and partial characterization (1985), J. Steroid Biochem., 22, 795-802.
[Cheng 1975b] Cheng, Y.J.; Karavolas, H.J. Subcellular distribution and properties of progesterone (delta4-steroid) 5alpha-reductase in rat medial basal hypothalamus (1975), J. Biol. Chem., 250, 7997-8003.
[McGuire 1960] McGuire, J.S.; Hollis, V.W.; Tomkins, G.M. Some characteristics of the microsomal steroid reductase (5alpha) of rat liver (1960), J. Biol. Chem., 235, 3112-3117.
[Enderle-Schmitt 1989] Enderle-Schmitt, U.; Neuhaus, C.; Aumuller, G. Solubilization of nuclear steroid 5alpha-reductase from rat ventral prostate (1989), Biochim. Biophys. Acta, 987, 21-28.
[Moore 1975] Moore, R.J.; Wilson, J.D. Reduced nicotinamide adenine dinucleotide phosphate delta4-3-ketosteroid 5alpha-oxidoreductase (rat ventral prostate) (1975), Methods Enzymol., 36A, 466-474.
[Watkins 1986a] Watkins, W.J.; Goldring, C.E.P.; Gower, D.B. Properties of 4-ene-5alpha-reductase in porcine testicular microsomes (1986), Biochem. Soc. Trans., 14, 339-340.
[Watkins 1985] Watkins, W.J.; Gower, D.B. DELTA4-Steroid 5alpha-reductase activity in porcine testicular microsomes (1985), Biochem. Soc. Trans., 13, 187-188.
[Graef 1981] Graef, V.; Golf, S.W.; Tuschen, M. NADPH: 4-ene-3-oxosteroid-5alpha-reductase and NADH: 4-ene-3-oxosteroid-5alpha-reductase in liver microsomes of different species of animals (1981), J. Steroid Biochem., 14, 883-887.
[Koninckx 1979] Koninckx, P.; Verhoeven, G.; Heyns, W.; De Moore, P. Biochemical characterization of the NADPH: 4-ene-3-ketosteroid 5alpha-oxidoreductase in rat ovarian suspension cultures (1979), J. Steroid Biochem., 10, 325-333.
[Moore 1976] Moore, R.J.; Wilson, J.D. Steroid 5alpha-reductase in cultured human fibroblasts. Biochemical and genetic evidence for two distinct enzyme activities (1976), J. Biol. Chem., 251, 5895-5900.
[Moore 1974] Moore, R.J.; Wilson, J.D. Extraction of the reduced nicotinamide adenine dinucleotide phosphate:delta 4-3-ketosteroid-5-alpha oxidoreductase of rat prostate with digitonin and potassium chloride (1974), Biochemistry, 13, 450-456.
[Scheer 1983] Scheer, H.; Robaire, B. Solubilization and partial characterization of rat epididymal delta 4-steroid 5alpha-reductase (cholestenone 5alpha-reductase) (1983), Biochem. J., 211, 65-74.
[Shefer 1965] Shefer, S.; Hauser, S.; Mosbach, E.H. Studies on the biosynthesis of 5alpha-cholestan-3beta-ol 1.Cholestenone of rat liver (1965), J. Biol. Chem., 241, 946-952.
[Jurman 1982] Jurman, M.E.; Erulkar, S.D.; Krieger, N.R. Testosterone 5alpha-reductase in spinal cord of Xenopus laevis (1982), J. Neurochem., 38, 657-661.
[Bhattacharyya 1995] Bhattacharyya, A.K.; Chavan, A.J.; Haley, B.E.; Taylor, M.F.; Collins, D.C. Identification of the NADP(H) binding site of rat liver microsomal 5alpha-reductase (isoenzyme-1): purification of a photolabeled peptide corresponding to the adenine binding domain (1995), Biochemistry, 34, 3663-3669.
[Wigley 1994] Wigley, W.C.; Prihoda, J.S.; Mowszowicz, I.; Mendonca, B.B.; New, M.I.; Wilson, J.D.; Russel, D.W. Natural mutagenesis study of the human steroid 5alpha-reductase 2 isozyme (1994), Biochemistry, 33, 1265-1270.
[Quemener 1994] Quemener, E.; Amet, Y.; Fournier, G.; Di Stefano, S.; Abalain, J.H.; Floch, H.H. Glyosylated nature of testosterone 5alpha-reductase 2 purified from human prostate (1994), Biochem. Biophys. Res. Commun., 205, 296-274.
[Levy 1995] Levy, M.A.; Brandt, M.; Sheedy, K.M.; Holt, D.A.; Heaslip, J.I.; Trill, J.J.; Ryan, P.J.; Morris, R.A.; Garrison, L.M.; Bergsma, D.J. Cloning, expression and functional characterization of type 1 and type 2 steroid 5alpha-reductase from cynomolgus monkey: comparison with human and rat isoenzymes (1995), J. Steroid Biochem. Mol. Biol., 52, 307-319.
[Span 1995] Span, P.N.; Smals, A.G.; Sweep, C.G.; Benraad, T.J. Rat steroid 5alpha-reductase kinetic characteristics: extreme pH-dependancy of the type II isozyme in prostate and epididymis homogenates (1995), J. Steroid Biochem. Mol. Biol., 54, 185-192.
[Cooke 1997] Cooke, G.M.; Pothier, F.; Murphy, B.D. The effects of progesterone, 4,16-androstadien-3-one and MK-434 on the kinetics of pig testis microsomal testosterone-4-ene 5alpha-reductase activity (1997), J. Steroid Biochem. Mol. Biol., 60, 353-359.
[Lee 2004] Lee, H.H.; Ho, C.T.; Lin, J.K. Theaflavin-3,3'-digallate and penta-O-galloyl-beta-D-glucose inhibit rat liver microsomal 5alpha-reductase activity and the expression of androgen receptor in LNCaP prostate cancer cells (2004), Carcinogenesis, 25, 1109-1118.
[Cabeza 2004] Cabeza, M.; Flores, E.; Heuze, I.; Sanchez, M.; Bratoeff, E.; Ramirez, E.; Francolugo, V.A. Novel 17 substituted pregnadiene derivatives as 5alpha-reductase inhibitors and their binding affinity for the androgen receptor (2004), Chem. Pharm. Bull., 52, 535-539.
[Raynaud 2002] Raynaud, J.P.; Cousse, H.; Martin, P.M. Inhibition of type 1 and type 2 5alpha-reductase activity by free fatty acids, active ingredients of Permixon (2002), J. Steroid Biochem. Mol. Biol., 82, 233-239.
[Occhiato 2004] Occhiato, E.G.; Guarna, A.; Danza, G.; Serio, M. Selective non-steroidal inhibitors of 5alpha-reductase type 1 (2004), J. Steroid Biochem. Mol. Biol., 88, 1-16.
[Basse 2002] Basse, C.W.; Kerschbamer, C.; Brustmann, M.; Altmann, T.; Kahmann, R. Evidence for a Ustilago maydis steroid 5alpha-reductase by functional expression in Arabidopsis det2-1 mutants (2002), Plant Physiol., 129, 717-732.
[Shirakawa 2004] Shirakawa, T.; Okada, H.; Acharya, B.; Zhang, Z.; Hinata, N.; Wada, Y.; Uji, T.; Kamidono, S.; Gotoh, A. Messenger RNA levels and enzyme activities of 5alpha-reductase types 1 and 2 in human benign prostatic hyperplasia (BPH) tissue (2004), Prostate, 58, 33-40.
[Woelfling 2004] Woelfling, J.; Hackler, L.; Mernyak, E.; Schneider, G.; Toth, I.; Szecsi, M.; Julesz, J.; Sohar, P.; Csampai, A. Neighboring group participation. Part 15. Stereoselective synthesis of some steroidal tetrahydrooxazin-2-ones, as novel presumed inhibitors of human 5alpha-reductase (2004), Steroids, 69, 451-460.
[Goodarzi 2006] Goodarzi, M.O.; Shah, N.A.; Antoine, H.J.; Pall, M.; Guo, X.; Azziz, R. Variants in the 5alpha-reductase type 1 and type 2 genes are associated with polycystic ovary syndrome and the severity of hirsutism in affected women (2006), J. Clin. Endocrinol. Metab., 91, 4085-4091.
[Makridakis 2005] Makridakis, N.; Reichardt, J.K. Pharmacogenetic analysis of human steroid 5alpha reductase type II: Comparison of finasteride and dutasteride (2005), J. Mol. Endocrinol., 34, 617-623.
[Rosati 2005] Rosati, F.; Bardazzi, I.; De Blasi, P.; Simi, L.; Scarpi, D.; Guarna, A.; Serio, M.; Racchi, M.L.; Danza, G. 5alpha-Reductase activity in Lycopersicon esculentum: cloning and functional characterization of LeDET2 and evidence of the presence of two isoenzymes (2005), J. Steroid Biochem. Mol. Biol., 96, 287-299.
[Sanchez 2005] Sanchez, P.; Torres, J.M.; Ortega, E. Effects of dihydrotestosterone on brain mRNA levels of steroid 5alpha-reductase isozymes in early postnatal life of rat (2005), Neurochem. Res., 30, 577-581.
[Thomas 2005] Thomas, L.N.; Lazier, C.B.; Gupta, R.; Norman, R.W.; Troyer, D.A.; OBrien, S.P.; Rittmaster, R.S. Differential alterations in 5alpha-reductase type 1 and type 2 levels during development and progression of prostate cancer (2005), Prostate, 63, 231-239.
[Borst 2007] Borst, S.E.; Conover, C.F.; Carter, C.S.; Gregory, C.M.; Marzetti, E.; Leeuwenburgh, C.; Vandenborne, K.; Wronski, T.J. Anabolic effects of testosterone are preserved during inhibition of 5alpha-reductase (2007), Am. J. Physiol. Endocrinol. Metab., 293, E507-E514.
[Liu 2008] Liu, S.; Yamauchi, H. Different patterns of 5alpha-reductase expression, cellular distribution, and testosterone metabolism in human follicular dermal papilla cells (2008), Biochem. Biophys. Res. Commun., 368, 858-864.
[Hosoda 2007] Hosoda, S.; Hashimoto, Y. 3,3-diphenylpentane skeleton as a steroid skeleton substitute: novel inhibitors of human 5alpha-reductase 1 (2007), Bioorg. Med. Chem. Lett., 17, 5414-5418.
[Carneiro 2008] Carneiro, M.M.; Morsch, D.M.; Camargos, A.F.; Reis, F.M.; Spritzer, P.M. Androgen receptor and 5alpha-reductase are expressed in pelvic endometriosis (2008), BJOG, 115, 113-117.
[Appell 2007] Appell, R.A. Male lower urinary tract symptoms: treatment with alpha-blockers, 5-alpha-reductase inhibitors, antimuscarinics, or a combination (2007), Curr. Urol. Rep., 8, 370-372.
[Onen 2007] Onen, I.H.; Ekmekci, A.; Eroglu, M.; Polat, F.; Biri, H. The association of 5alpha-reductase II (SRD5A2) and 17 hydroxylase (CYP17) gene polymorphisms with prostate cancer patients in the Turkish population (2007), DNA Cell Biol., 26, 100-107.
[Cussenot 2007] Cussenot, O.; Azzouzi, A.R.; Nicolaiew, N.; Mangin, P.; Cormier, L.; Fournier, G.; Valeri, A.; Cancel-Tassin, G. Low-activity V89L variant in SRD5A2 is associated with aggressive prostate cancer risk: an explanation for the adverse effects observed in chemoprevention trials using 5-alpha-reductase inhibitors (2007), Eur. Urol., 52, 1082-1087.
[Sanchez 2008a] Sanchez, P.; Torres, J.M.; Vilchez, P.; Del Moral, R.G.; Ortega, E. Effects of sulpiride on mRNA levels of steroid 5alpha-reductase isozymes in prostate of adult rats (2008), IUBMB Life, 60, 68-72.
[Baldinotti 2008] Baldinotti, F.; Majore, S.; Fogli, A.; Marrocco, G.; Ghirri, P.; Vuerich, M.; Tumini, S.; Boscherini, B.; Vetri, M.; Scommegna, S.; Rinaldi, R.; Simi, P.; Grammatico, P. Molecular characterization of 6 unrelated Italian patients with 5alpha-reductase type 2 deficiency (2008), J. Androl., 29, 20-28.
[Amory 2007] Amory, J.K.; Wang, C.; Swerdloff, R.S.; Anawalt, B.D.; Matsumoto, A.M.; Bremner, W.J.; Walker, S.E.; Haberer, L.J.; Clark, R.V. The effect of 5alpha-reductase inhibition with dutasteride and finasteride on semen parameters and serum hormones in healthy men (2007), J. Clin. Endocrinol. Metab., 92, 1659-1665.
[Tindall 2008] Tindall, D.J.; Rittmaster, R.S. The rationale for inhibiting 5alpha-reductase isoenzymes in the prevention and treatment of prostate cancer (2008), J. Urol., 179, 1235-1242.
[Sanchez 2008b] Sanchez, P.; Torres, J.M.; Gavete, P.; Ortega, E. Effects of swim stress on mRNA and protein levels of steroid 5alpha-reductase isozymes in prefrontal cortex of adult male rats (2008), Neurochem. Int., 52, 426-431.
[Assinder 2008] Assinder, S.J. Oxytocin increases 5alpha -reductase activity of human prostate epithelial cells, but not stromal cells (2008), Prostate, 68, 115-121.
[Oliveira 2008] Oliveira, O.L.; Koff, W.J.; Muraro, F.; Santos, E.B.; Gomes Soares, D.F.; Trindade, V.M. Steroid 5-alpha reductase type 2 activity in biopsies from malignant and normal prostatic tissues (2008), Clin. Chim. Acta, 391, 36-40.
[Signorelli 2008] Signorelli, S.S.; Barresi, V.; Musso, N.; Anzaldi, M.; Croce, E.; Fiore, V.; Condorelli, D.F. Polymorphisms of steroid 5-alpha-reductase type I (SRD5A1) gene are associated to peripheral arterial disease (2008), J. Endocrinol. Invest., 31, 1092-1097.
[Szécsi 2010] Szécsi, M.; Ondré, D.; Tóth, I.; Magony, S.; Wölfling, J.; Schneider, G.; Julesz, J. Determination of rat 5alpha-reductase type 1 isozyme activity and its inhibition by novel steroidal oxazolines (2010), Acta Biol. Hung., 61, 274-281.
[Tanchuck 2009] Tanchuck, M.A.; Long, S.L.; Ford, M.M.; Hashimoto, J.; Crabbe, J.C.; Roselli, C.E.; Wiren, K.M.; Finn, D.A. Selected line difference in the effects of ethanol dependence and withdrawal on allopregnanolone levels and 5alpha-reductase enzyme activity and expression (2009), Alcohol. Clin. Exp. Res., 33, 2077-2087.
[Walter 2010] Walter, K.N.; Kienzle, F.B.; Frankenschmidt, A.; Hiort, O.; Wudy, S.A.; van der Werf-Grohmann, N.; Superti-Furga, A.; Schwab, K.O. Difficulties in diagnosis and treatment of 5 alpha-reductase type 2 deficiency in a newborn with 46,XY DSD (2010), Horm. Res. Paediatr., 74, 67-71.
[Wang 2010] Wang, X.; Liao, J.; Yin, D.; Zhan, F.; Dai, S.; Xie, G.; Sang, X. Establishment of a novel model for studying the effects of extracts of Chinese herb medicine on human type II 5alpha-reductase in vitro. (2010), Yakugaku Zasshi, 130, 1207-1214.
[Gillespie 2013] Gillespie, C.; Almli, L.; Smith, A.; Bradley, B.; Kerley, K.; Crain, D.; Mercer, K.; Weiss, T.; Phifer, J.; Tang, Y.; Cubells, J.; Binder, E.; Conneely, K.; Ressler, K. Sex dependent influence of a functional polymorphism in steroid 5-alpha-reductase type 2 (SRD5A2) on post-traumatic stress symptoms (2013), Am. J. Med. Genet. B Neuropsychiatr. Genet., 162, 283-292.
[Aggarwal 2012] Aggarwal, S.; Thareja, S.; Bhardwaj, T.R.; Haupenthal, J.; Hartmann, R.W.; Kumar, M. Synthesis and biological evaluation of novel unsaturated carboxysteroids as human 5alpha-reductase inhibitors: a legitimate approach (2012), Eur. J. Med. Chem., 54, 728-739.
[Tesone 2012] Tesone, A.J.; Regueira, E.; Canosa, L.F.; Ceballos, N.R. 5alpha-Reductase, an enzyme regulating glucocorticoid action in the testis of Rhinella arenarum (Amphibia: Anura) (2012), Gen. Comp. Endocrinol., 176, 500-506.
[Sanchez 2012] Sanchez, P.; Torres, J.M.; del Moral, R.G.; de Dios Luna, J.; Ortega, E. Steroid 5alpha-reductase in adult rat brain after neonatal testosterone administration (2012), IUBMB Life, 64, 81-86.
[Lee 2012] Lee, S.; Lee, D.; Lee, J.; Lee, W.; Chung, B.; Choi, M. Comparative GC-MS based in vitro assays of 5alpha-reductase activity using rat liver S9 fraction (2012), Mass Spectrom. Lett., 3, 21-24.
[Sanchez 2013] Sanchez, P.; Torres, J.M.; Castro, B.; Del Moral, R.G.; de Dios Luna, J.; Ortega, E. Steroid 5alpha-reductase in adult rat brain after neonatal dihydrotestosterone administration (2013), Neurochem. Res., 38, 557-563.
[Sharif 2013] Sharif, A.; Shoae-Hassani, A.; Sharif, S.; Banafshe, H.R.; Mortazavi-Tabatabaei, S.A.; Verdi, J. 5alpha-reductase 1 regulates spinal cord testosterone after morphine administration (2013), Neurol. Sci., 34, 19-23.
[Li 2011] Li, J.; Ding, Z.; Wang, Z.; Lu, J.F.; Maity, S.N.; Navone, N.M.; Logothetis, C.J.; Mills, G.B.; Kim, J. Androgen regulation of 5alpha-reductase isoenzymes in prostate cancer: implications for prostate cancer prevention (2011), PLoS ONE, 6, e28840.
[Srivilai 2017a] Srivilai, J.; Rabgay, K.; Khorana, N.; Waranuch, N.; Nuengchamnong, N.; Wisuitiprot, W.; Chuprajob, T.; Changtam, C.; Suksamrarn, A.; Chavasiri, W.; Sornkaew, N.; Ingkaninan, K. Anti-androgenic curcumin analogues as steroid 5-alpha reductase inhibitors (2017), Med. Chem. Res., 26, 1550-1556.
[Srivilai 2017b] Srivilai, J.; Rabgay, K.; Khorana, N.; Waranuch, N.; Nuengchamnong, N.; Wisuitiprot, W.; Chuprajob, T.; Changtam, C.; Suksamrarn, A.; Chavasiri, W.; Sornkaew, N.; Ingkaninan, K. Anti-androgenic curcumin analogues as steroid 5-alpha reductase inhibitors (2017), Med. Chem. Res., 26, 1550-1556 .
[Wu 2017] Wu, Y.; Li, L.; Zhou, S.; Shen, Q.; Lin, H.; Zhu, Q.; Sun, J.; Ge, R.S. Apigenin inhibits rat neurosteroidogenic 5alpha-reductase 1 and 3alpha-hydroxysteroid dehydrogenase (2017), Neurochem. Int., 110, 84-90 .
[Guo 2017] Guo, J.; Li, L.; Zhou, S.; Su, Y.; Li, X.; Sun, J.; Ge, R.S. Butylated hydroxyanisole alters rat 5alpha-reductase and 3alpha-hydroxysteroid dehydrogenase Implications for influences of neurosteroidogenesis (2017), Neurosci. Lett., 653, 132-138 .
[Karnsomwan 2017] Karnsomwan, W.; Netcharoensirisuk, P.; Rungrotmongkol, T.; De-Eknamkul, W.; Chamni, S. Synthesis, biological evaluation and molecular docking of avicequinone C analogues as potential steroid 5alpha-reductase inhibitors (2017), Chem. Pharm. Bull., 65, 253-260 .
[Peng 2020] Peng, H.M.; Valentin-Goyco, J.; Im, S.C.; Han, B.; Liu, J.; Qiao, J.; Auchus, R.J. Expression in Escherichia Coli, purification, and functional reconstitution of human steroid 5alpha-reductases (2020), Endocrinology, 161, bqaa117 .
[Gent 2019] Gent, R.; du Toit, T.; Swart, A.C. 11alpha-Hydroxyprogesterone, a potent 11alpha-hydroxysteroid dehydrogenase inhibitor, is metabolised by steroid-5alpha-reductase and cytochrome P450 17alpha-hydroxylase/17,20-lyase to produce C11alpha-derivatives of 21-deoxycortisol and 11-hydroxyandrostenedione in vitro (2019), J. Steroid Biochem. Mol. Biol., 191, 105369 .
[Xiao 2020] Xiao, Q.; Wang, L.; Supekar, S.; Shen, T.; Liu, H.; Ye, F.; Huang, J.; Fan, H.; Wei, Z.; Zhang, C. Structure of human steroid 5alpha-reductase 2 with the anti-androgen drug finasteride (2020), Nat. Commun., 11, 5430 .
[Han 2021] Han, Y.; Zhuang, Q.; Sun, B.; Lv, W.; Wang, S.; Xiao, Q.; Pang, B.; Zhou, Y.; Wang, F.; Chi, P.; Wang, Q.; Li, Z.; Zhu, L.; Li, F.; Deng, D.; Chiang, Y.; Li, Z.; Ren, R. Crystal structure of steroid reductase SRD5A reveals conserved steroid reduction mechanism (2021), Nat. Commun., 12, 449 .